# E3 ubiquitin-protein ligase XIAP
KEGG ortholog K04725
Symbol: XIAP, BIRC4
EC: 2.3.2.27

## Pathways
  Platinum drug resistance (map01524)
  NF-kappa B signaling pathway (map04064)
  Ubiquitin mediated proteolysis (map04120)
  Apoptosis (map04210)
  Apoptosis - fly (map04214)
  Apoptosis - multiple species (map04215)
  Necroptosis (map04217)
  Focal adhesion (map04510)
  NOD-like receptor signaling pathway (map04621)
  TNF signaling pathway (map04668)
  Toxoplasmosis (map05145)
  Human T-cell leukemia virus 1 infection (map05166)
  Pathways in cancer (map05200)
  Chemical carcinogenesis - receptor activation (map05207)
  Small cell lung cancer (map05222)

## Diseases
  Other well-defined immunodeficiency syndromes (H00107)
  X-linked lymphoproliferative syndrome (H01969)

## Functional classification
  KEGG Orthology (KO) > Brite Hierarchies > Protein families: metabolism > Peptidases and inhibitors
  KEGG Orthology (KO) > Brite Hierarchies > Protein families: genetic information processing > Ubiquitin system
  KEGG Orthology (KO) > Brite Hierarchies > Protein families: genetic information processing > Mitochondrial biogenesis
  Enzymes > 2. Transferases > 2.3  Acyltransferases > 2.3.2  Aminoacyltransferases > 2.3.2.27  RING-type E3 ubiquitin transferase
  Peptidases and inhibitors > Peptidase inhibitors > Family I32: IAP family
  Ubiquitin system > Ubiquitin ligases (E3) > Single Ring-finger type E3 > Other single Ring-finger type E3
  Mitochondrial biogenesis > Mitochondrial quality control factors > Mitochondrial dynamics > Retention of mitochondria

## Genes in model organisms
  Homo sapiens (human): XIAP
  Mus musculus (house mouse): Xiap
  Rattus norvegicus (rat): Xiap
  Danio rerio (zebrafish): xiap

## Cross-references
  GO: 0043027

## References
  Duckett CS et al. A conserved family of cellular genes related to the baculovirus iap gene and encoding apoptosis inhibitors. EMBO J 15:2685-94 (1996) PMID:8654366
  MacFarlane M et al. Proteasome-mediated degradation of Smac during apoptosis: XIAP promotes Smac ubiquitination in vitro. J Biol Chem 277:36611-6 (2002) doi:10.1074/jbc.M200317200
